One subsystem of iLB1027_lipid, a genome-scale metabolic model of Phaeodactylum tricornutum CCAP 1055/1: 11 reactions and 12 genes.

1. ATP-Citrate lyase, EC 4.1.3.6, 2.3.3.8
   ATP + Citrate + CoA => Acetyl-CoA + ADP + Oxaloacetate + Phosphate  (cytosol)
   Genes: ACL [PHATRDRAFT_54477]

2. Succinate  CoA ligase  ADP forming, EC 6.2.1.5
   ATP + CoA + Succinate <=> ADP + Phosphate + Succinyl-CoA  (mitochondria)
   Genes: PHATRDRAFT_26921 and SCS-alpha [PHATRDRAFT_42015]

3. Citrate hydro-lyase (cis-aconitate-forming)
   Cis-Aconitate + H2O <=> Citrate  (mitochondria)
   Genes: PHATRDRAFT_26290

4. Isocitrate hydro-lyase (cis-aconitate-forming)
   Cis-Aconitate + H2O <=> Isocitrate  (mitochondria)
   Genes: PHATRDRAFT_26290

5. Isocitrate dehydrogenase  NADP, EC 1.1.1.42
   Isocitrate + NADP+ => 2-Oxoglutarate + CO2 + NADPH  (mitochondria)
   Genes: PHATRDRAFT_14762 or PHATRDRAFT_45017

6. Fumarase  mitochondrial, EC 4.2.1.2
   Fumarate + H2O <=> L-Malate  (mitochondria)
   Genes: FUM1 [PHATRDRAFT_19708]

7. Malate dehydrogenase  mitochondrial, EC 1.1.1.37, 1.1.1.299
   L-Malate + NAD+ <=> H+ + NADH + Oxaloacetate  (mitochondria)
   Genes: PHATRDRAFT_42398 or PHATRDRAFT_54834

8. Phosphoenolpyruvate carboxykinase, mitochondria, EC 4.1.1.49
   ATP + Oxaloacetate => ADP + CO2 + Phosphoenolpyruvate  (mitochondria)
   Genes: PEPCK1 [Phatr3_EG02232]

9. Malic enzyme  NAD   mitochondrial, EC 1.1.1.38, 1.1.1.39
   L-Malate + NAD+ => CO2 + NADH + Pyruvate  (mitochondria)
   Genes: PHATRDRAFT_54082

10. Malic enzyme  NADP   mitochondrial, EC 1.1.1.40
   L-Malate + NADP+ => CO2 + NADPH + Pyruvate  (mitochondria)
   Genes: PHATRDRAFT_51970

11. Malate:NADP oxidoreductase (decarboxylating)
   L-Malate + NADP+ <=> CO2 + NADPH + Pyruvate  (peroxisome/glyoxysome)
   Genes: PHATRDRAFT_51970

Subsystem: TCA cycle